Separation of Sister Chromatids

Organism: Homo sapiens
Source: Reactome R-HSA-2467813; GO: mitotic sister chromatid separation (GO:0051306)

While sister chromatids resolve in prometaphase, separating along chromosomal arms, the cohesion of sister centromeres persists until anaphase. At the anaphase onset, the anaphase promoting complex/cyclosome (APC/C) ubiquitinates PTTG1 (securin), targeting it for degradation (Hagting et al. 2002). PTTG1 acts as an inhibitor of ESPL1 (known as separin i.e. separase). Hence, PTTG1 removal initiated by APC/C, enables ESPL1 to become catalytically active (Zou et al. 1999, Waizenegger et al. 2002). ESPL1 undergoes autoleavage (Waizenegger et al. 2002) and also cleaves RAD21 subunit of centromeric cohesin (Hauf et al. 2001). RAD21 cleavage promotes dissociation of cohesin complexes from sister centromeres, leading to separation of sister chromatids. Subsequent movement of sister chromatids to opposite poles of the mitotic spindle segregates replicated chromosomes to two daughter cells (Waizenegger et al. 2000, Hauf et al. 2001, Waizenegger et al. 2002).
PMID: 11509732, 12070128, 11081627, 12194817, 10411507

Parent pathway: Mitotic Anaphase

Steps, following the curated links (steps without a link are placed after those that make their inputs):

Step 1: Association of Securin with Cdc20:APC/C complex
Equation: CDC20:p-APC/C + PTTG1 => CDC20:p-APC/C:PTTG1
Takes place in: cytosol
Securin is thought to be recognized by the APC/C:Cdc20 complex through its conserved D-box sequence.
Where:
  CDC20:p-APC/C = complex of CDC20, phosphorylated anaphase promoting complex (APC/C)
  phosphorylated anaphase promoting complex (APC/C) = complex of UBE2C, UBE2S, ANAPC4, ANAPC10, ANAPC16, CDC16, UBE2D1, ANAPC15, ANAPC2, ANAPC1, UBE2E1, ANAPC7, CDC27, CDC23, Cdc26, ANAPC11, ANAPC5
  CDC20:p-APC/C:PTTG1 = complex of CDC20:p-APC/C, PTTG1
PMID: 12070128
Follows, from another pathway: Activation of APC/C:Cdc20 by dissociation of Cdc20:phospho-APC/C from Cdc20:phospho-APC/C:Mad2:Bub3:BubR1 (in APC/C:Cdc20 mediated degradation of mitotic proteins)
Followed by: step 2

Step 2: Ubiquitination of Securin by phospho-APC/C:Cdc20 complex
Equation: CDC20:p-APC/C:PTTG1 + 3 ubiquitin => CDC20:pAPC/C:K11polyUb-PTTG1
Takes place in: cytosol
Enzyme or catalyst: CDC20:p-APC/C:PTTG1, ubiquitin-protein transferase activity (active unit: phosphorylated anaphase promoting complex (APC/C)) (EC 6.3.2.19)
Securin is ubiquitinated by APC/C:Cdc20 (Hagting et al., 2002; Jin et al. 2008).
Where:
  ubiquitin = any of RPS27A(1-76), UBA52(1-76), UBB(1-76), UBB(77-152), UBB(153-228), UBC(1-76), UBC(77-152), UBC(153-228), UBC(229-304), UBC(305-380), UBC(381-456), UBC(457-532), UBC(533-608), UBC(609-684)
  CDC20:pAPC/C:K11polyUb-PTTG1 = complex of CDC20:p-APC/C, K11polyUb-PTTG1
  K11polyUb-PTTG1: with ubiquitinylated lysine
PMID: 18485873, 12070128
Followed by: step 3

Step 3: Degradation of multiubiquitinated Securin
Equation: CDC20:pAPC/C:K11polyUb-PTTG1 => CDC20:p-APC/C + 4 ubiquitin
Takes place in: cytosol
Enzyme or catalyst: 26S proteasome, endopeptidase activity
Following ubiquitination, securin is degraded by the 26S proteasome.
Where:
  26S proteasome = complex of 20S CP, 19S regulatory particle
  20S CP = complex of 2 20S CP inner ring, 2 20S CP outer ring
  20S CP inner ring = complex of PSMB3, PSMB7, PSMB5, PSMB6, PSMB4, PSMB2, PSMB1
  20S CP outer ring = complex of PSMA6, PSMA3, PSMA7, PSMA1, PSMA5, PSMA2, PSMA4
  19S regulatory particle = complex of 19S RP lid, 19S RP base
  19S RP lid = complex of PSMD8, LP2
  LP2 = complex of 19S RP Lid Module 1, 19S RP LP3
  19S RP Lid Module 1 = complex of PSMD11, RPN8:RPN5:RPN9:RPN11
  RPN8:RPN5:RPN9:RPN11 = complex of PSMD14, PSMD7, PSMD12, PSMD13
  19S RP LP3 = complex of PSMD6, PSMD3, SEM1
  19S RP base = complex of ADRM1, PSMD1, RPT5:RPT4, PSMC2:PSMC1:PSMD2, RPT3:RPT6
  RPT5:RPT4 = complex of PSMC6, PSMC3
  PSMC2:PSMC1:PSMD2 = complex of RPT1:RPT2, PSMD2
  RPT1:RPT2 = complex of PSMC1, PSMC2
  RPT3:RPT6 = complex of PSMC5, PSMC4
PMID: 12070128
Followed by: step 4
Leads on, in another pathway, to: Dissociation of Cdc20 from APC/C complex (in Conversion from APC/C:Cdc20 to APC/C:Cdh1 in late anaphase)

Step 4: Autocleavage of Separin
Equation: ESPL1 => ESPL1 Autocleaved
Takes place in: cytosol
Enzyme or catalyst: ESPL1, cysteine-type peptidase activity (EC 3.4)
After APC/C-mediated degradation of PTTG1 (securin), ESPL1 (separin i.e. separase) is rapidly autocatalytically cleaved after arginine residues at positions 1506 and 1535. The N-terminal and C-terminal fragments remain bound to each other after cleavage. It has not been examined what happens with the short middle fragment of ESPL1, so it is annotated as a part of the autocleaved ESPL1 complex. The autocatalytic cleavage of ESPL1 is not a prerequisite for the subsequent cleavage of the cohesin subunit RAD21 (Waizenegger et al. 2002).
Where:
  ESPL1 Autocleaved = complex of ESPL1(1-1506), ESPL1(1507-1535), ESPL1(1536-2120)
PMID: 12194817
Followed by: step 5

Step 5: ESPL1 (Separase) cleaves centromeric cohesin
Equation: p-RAD21-Ac-Cohesin:PDS5:p-CDCA5:WAPAL:Sister Centromeres:Kinetochores:Microtubules => Cleaved Cohesin:PDS5:p-CDCA5:WAPAL:Sister Centromeres:Kinetochores:Microtubules
Takes place in: chromosome, centromeric region
Enzyme or catalyst: ESPL1 Autocleaved [cytosol], cysteine-type peptidase activity (EC 3.4)
ESPL1 (separin i.e. separase) cleaves RAD21 (SCC1) subunit of centromeric cohesin at two sites that conform to the consensus separase recognition site E-X-X-R: after arginine residue R172 and after arginine residue R450 (Hauf et al. 2001). Phosphorylation of RAD21 at the serine residue S454 by PLK1 in prometaphase facilitates ESPL1-mediated cleavage of RAD21 at the C-terminal cleavage site R450 (Hauf et al. 2005). The N-terminal and C-terminal RAD21 cleavage fragments remain bound to the rest of the cohesin complex (Deardorff et al. 2012). It is not clear whether RAD21 middle fragment also continues to be associated with cohesin.
Where:
  p-RAD21-Ac-Cohesin:PDS5:p-CDCA5:WAPAL:Sister Centromeres:Kinetochores:Microtubules = complex of 2 Sister Centromere, 2 Microtubule-bound kinetochore, PDS5, FOE (WAPL), p-S21,S75,T159-CDCA5, p-RAD21-Ac-Cohesin
  Microtubule-bound kinetochore = complex of Kinetochore, 15 Microtubule
  Kinetochore = complex of KIF2C, RCC2, RZZ complex, PPP1CC, RPS27, MAD1L1, Kif2B, AHCTF1, PP2A, Clasp1, CLIP1, SKA1, CDC20, BUB1, RanGap1, CCAN network, Mitotic checkpoint complex, Clasp2, CENPA, RANBP2, PLK1, SPDL1, INCENP, NudC, KIF18A, MAPRE1, CKAP5, Nup107-160 complex, TAOK1, SGO1, Chromosome passenger complex, KMN network, NDEL1, SKA2, XPO1, NDE1, B9D2, SGO2, CENPF, CENPE, PAFAH1B1, ERCC6L, Kif2a, Dynein complex
  RZZ complex = complex of Zwilch, ZW10, KNTC1
  PP2A = complex of PP2A regulatory subunit B56, PP2A-catalytic subunit C, PP2A-subunit A
  PP2A regulatory subunit B56 = any of PPP2R5A, PPP2R5B, PPP2R5D, PPP2R5C, PPP2R5E
  PP2A-catalytic subunit C = any of PPP2CA, PPP2CB
  PP2A-subunit A = any of PPP2R1A, PPP2R1B
  CCAN network = complex of CENP-(H,I, K) complex, CENPM, APITD1 (CENPS), CENP-O complex, CENPT, CENPN, CENPC1, CENPL
  CENP-(H,I, K) complex = complex of CENPI, CENPK, CENPH
  CENP-O complex = complex of CENPP, MLF1IP (CENPU), CENPO, CENPQ, ITGB3BP
  Mitotic checkpoint complex = complex of CDC20, BUB1B, BUB3, MAD2L1
  Nup107-160 complex = complex of Nup107, SEC13, NUP98-5, Nup37, Nup133, SEH1L-1, Nup85, Nup160, Nup43
  Chromosome passenger complex = complex of CDCA8, AURKB, INCENP, BIRC5
  KMN network = complex of KNL1:ZWINT, NDC80 complex, Mis12 complex
  KNL1:ZWINT = complex of KNL1, Zwint
  NDC80 complex = complex of SPC24, NUF2, SPC25, NDC80
  Mis12 complex = complex of DSN1, PMF1, MIS12, NSL1
  Dynein complex = complex of 2 DLCs, 2 DLIs, DHC dimer, 2 DICs
  DLCs = any of DYNLL1, DYNLL2
  DLIs = any of DYNC1LI2, DYNC1LI1
  DHC dimer = complex of 2 DYNC1H1
  DICs = any of DYNC1I1, DYNC1I2
  Microtubule = complex of 13 Microtubule protofilament
  PDS5 = any of PDS5A, PDS5B
  p-S21,S75,T159-CDCA5: with O-phospho-L-threonine at 159, O-phospho-L-serine at 21, O-phospho-L-serine at 75
  p-RAD21-Ac-Cohesin = complex of p-RAD21, SMC1A, STAG2, STAG1, Ac-SMC3
  p-RAD21: with O-phospho-L-serine at 454
  Ac-SMC3: with N6-acetyl-L-lysine at 105, N6-acetyl-L-lysine at 106
  Cleaved Cohesin:PDS5:p-CDCA5:WAPAL:Sister Centromeres:Kinetochores:Microtubules = complex of 2 Sister Centromere, PDS5, FOE (WAPL), 2 Kinetochore, p-S21,S75,T159-CDCA5, Cleaved Cohesin, 30 Microtubule
  Cleaved Cohesin = complex of RAD21(1-172), RAD21(173-450), SMC1A, STAG2, p-RAD21 C-terminus, STAG1, Ac-SMC3
  p-RAD21 C-terminus: with O-phospho-L-serine at 454
PMID: 11509732, 15737063, 22885700
Followed by: step 6

Step 6: Separation of sister chromatids
Equation: Cleaved Cohesin:PDS5:p-CDCA5:WAPAL:Sister Centromeres:Kinetochores:Microtubules [chromosome, centromeric region] => p-S21,S75,T159-CDCA5 [cytosol] + Cleaved Cohesin:PDS5:WAPAL [cytosol] + 2 Sister Centromere:Kinetochore:Microtubules [cytosol]
The cleavage of RAD21 subunit of centromeric cohesin by ESPL1 (separin i.e. separase) promotes dissociation of cohesin complexes from centromeric chromatin at the onset of anaphase, allowing for sister chromatid separation and segregation of replicated chromosomes to daughter cells (Waizenegger et al. 2000, Hauf et al. 2001, Waizenegger et al. 2002).
Where:
  Cleaved Cohesin:PDS5:WAPAL = complex of Cleaved Cohesin, PDS5, FOE (WAPL)
  Sister Centromere:Kinetochore:Microtubules = complex of Sister Centromere, Kinetochore, 15 Microtubule
PMID: 11509732, 11081627, 12194817
Followed by: step 7

Step 7: Deacetylation of cleaved cohesin
Equation: RAD21 + 2 CoA-SH + Cleaved Cohesin:PDS5:WAPAL => 2 Ac-CoA + p-RAD21 C-terminus + Cohesin Complex + PDS5 + RAD21(1-172) + RAD21(173-450) + FOE (WAPL)
Takes place in: cytosol
Enzyme or catalyst: HDAC8, histone deacetylase activity (EC 3.5.1.98)
Histone deacetylase HDAC8 deacetylates SMC3 cohesin subunit. SMC3 deacetylation promotes dissociation of cleaved RAD21 fragments from other cohesin proteins and their replacement with intact RAD21, thereby allowing restoration of the cohesin complex (Deardorff et al. 2012). HDAC8 mutations, as well as mutations in NIPBL, SMC1A and SMC3, can cause Cornelia de Lang syndrome (Deardorff et al. 2012).
Where:
  CoA-SH = coenzyme A(4-)
  Ac-CoA = acetyl-CoA(4-)
  Cohesin Complex = complex of STAG1, RAD21, STAG2, SMC1A, SMC3
  HDAC8 = any of HDAC8-1
PMID: 22885700

Step 8: Securin sequesters Separase
Equation: ESPL1 + PTTG1 => PTTG1:ESPL1
Takes place in: cytosol
Up to anaphase onset, ESPL1 (separase i.e. separin) forms a complex with PTTG1 (pituitary tumor-transforming gene 1) i.e. securin. PTTG1 sequesters ESPL1 and block its catalytic site, preventing it from cleaving centromeric cohesin and causing premature separation of sister chromatids (Zou et al. 1999, Waizenegger et al. 2001, Waizenegger et al. 2002). PTTG1 is overexpressed in cancer and acts as an oncogene (Zhang et al. 1999). Regulation of PTTG1 cellular level is important for chromosomal stability in human cells (Jallepalli et al. 2001).
Where:
  PTTG1:ESPL1 = complex of ESPL1, PTTG1
PMID: 11371342, 11081627, 12194817, 10411507, 9892021

Participating genes (159): ADRM1, AHCTF1, ANAPC1, ANAPC10, ANAPC11, ANAPC15, ANAPC16, ANAPC2, ANAPC4, ANAPC5, ANAPC7, AURKB, B9D2, BIRC5, BUB1, BUB1B, BUB3, CDC16, CDC20, CDC23, CDC26, CDC27, CDCA5, CDCA8, CENPA, CENPC, CENPE, CENPF, CENPH, CENPI, CENPK, CENPL, CENPM, CENPN, CENPO, CENPP, CENPQ, CENPS, CENPT, CENPU, CKAP5, CLASP1, CLASP2, CLIP1, DSN1, DYNC1H1, DYNC1I1, DYNC1I2, DYNC1LI1, DYNC1LI2, DYNLL1, DYNLL2, ERCC6L, ESPL1, HDAC8, INCENP, ITGB3BP, KIF18A, KIF2A, KIF2B, KIF2C, KNL1, KNTC1, MAD1L1, MAD2L1, MAPRE1, MIS12, NDC80, NDE1, NDEL1, NSL1, NUDC, NUF2, NUP107, NUP133, NUP160, NUP37, NUP43, NUP85, NUP98, PAFAH1B1, PDS5A, PDS5B, PLK1, PMF1, PPP1CC, PPP2CA, PPP2CB, PPP2R1A, PPP2R1B, PPP2R5A, PPP2R5B, PPP2R5C, PPP2R5D, PPP2R5E, PSMA1, PSMA2, PSMA3, PSMA4, PSMA5, PSMA6, PSMA7, PSMB1, PSMB2, PSMB3, PSMB4, PSMB5, PSMB6, PSMB7, PSMC1, PSMC2, PSMC3, PSMC4, PSMC5, PSMC6, PSMD1, PSMD11, PSMD12, PSMD13, PSMD14, PSMD2, PSMD3, PSMD6, PSMD7, PSMD8, PTTG1, RAD21, RANBP2, RANGAP1, RCC2, RPS27, RPS27A, SEC13, SEH1L, SEM1, SGO1, SGO2, SKA1, SKA2, SMC1A, SMC3, SPC24, SPC25, SPDL1, STAG1, STAG2, TAOK1, UBA52, UBB, UBC, UBE2C, UBE2D1, UBE2E1, UBE2S, WAPL, XPO1, ZW10, ZWILCH, ZWINT